BTB proteins function as central regulators in plant responses to temperature stress
Plant BTB (Broad-Complex, Tramtrack, and Bric-à-Brac) Proteins: Structural Features, Biological Functions, and Roles in Stress Responses. Ying Zhang, et al. Plants (Basel). 2026 Apr;15(7). PMC13075204, F3

BTB proteins function as central regulators in plant responses to temperature stress. (A) Heat Stress: In Arabidopsis, BPM1 targets the transcriptional activator DREB2A for degradation to prevent growth retardation associated with its constitutive accumulation. Under heat stress, this degradation persists despite the transcriptional induction of DREB2A, establishing a dynamic equilibrium. Although heat-responsive genes (HSFA3, HSP70/90) are strongly induced after heat treatment, BPM1 overexpression suppresses the induction of HSFA2 and ONSEN. LFH1 promotes early flowering by degrading the repressor SVP. Additionally, NPR1 oligomers act as molecular chaperones to prevent protein aggregation. (B) Cold Stress: (1) Flowering: Cold-induced WRKY34 activates the CRL3-LRB1/2 complex to degrade FRIGIDA (FRI), leading to the silencing of FLC to promote vernalization. (2) CBF Pathway: SlBTB19 (tomato) and MdBT2 (apple) negatively regulate cold tolerance by degrading the positive regulators SlWRKY2 and MdMYB23, respectively, thereby attenuating downstream CBF expression. (3) Physiology: CaBPM4 (pepper) enhances cold tolerance by reducing MDA levels and increasing POD activity. Solid lines indicate direct regulation; dashed lines represent indirect associations or physiological outcomes; T-bars indicate inhibition; U denotes ubiquitination. This schematic represents a proposed working model synthesized from established literature. This figure was drawn using Microsoft PowerPoint
